Target: ORC2
Organism: Homo sapiens
Identifier: Q13416
Protein name: Origin recognition complex subunit 2

Regulation collected from pathway and interaction resources:
CDK2 (Cyclin-dependent kinase 2) activates ORC2 [ACSN, ELM, HINT, HPRD, Lit-BM-17, PhosphoPoint, PhosphoSite, SIGNOR, SPIKE, iPTMnet, phosphoELM; PMID 15279786, 17102137, 17116885, 17296725, 17303408, 17582221, 17660363, 18590585, 19793801, 7575488, 22334659, 11931757, 15232106, 24732362, 16189514]
DBF4 (Protein DBF4 homolog A) acts on ORC2 [ACSN, HINT, HPRD, SPIKE; PMID 15279786, 17018296, 17102137, 17116885, 17296725, 17303408, 17582221, 17660363, 18590585, 19793801, 7575488, 12441400, 12614612, 16189514]
CCNA1 (Cyclin-A1) acts on ORC2 [ACSN, SPIKE; PMID 15279786, 17102137, 17116885, 17296725, 17303408, 17582221, 17660363, 18590585, 19793801, 7575488, 17145710]
PLK1 (Serine/threonine-protein kinase PLK1) acts on ORC2 [PhosphoSite, REACH, RLIMS-P, Sparser, iPTMnet; PMID 21947279, 22309699, 27330107]
CCNA2+CDK2 complex activates ORC2 [SIGNOR; PMID 11931757]
Phosphorylation at Thr116 by CDK2 [HPRD, PhosphoSite, SIGNOR, phosphoELM; PMID 11931757]; CCNA2 [HPRD, PhosphoSite, SIGNOR, phosphoELM; PMID 11931757]
Phosphorylation at Ser188 by PLK1 [PhosphoSite, REACH, RLIMS-P, Sparser; PMID 21947279, 22309699, 27330107]
Phosphorylation at Thr226 by CDK2 [HPRD, PhosphoSite, SIGNOR; PMID 11931757, 22334659]; CCNA2 [SIGNOR; PMID 11931757]
Binding partners, no direction known: CDC5L [HINT, HPRD, Lit-BM-17, SPIKE; PMID 20467437, 15232106, 16189514]; CDC6 [HPRD, Lit-BM-17, SPIKE, Wang; PMID 12614612, 15232106, 17145710]; CDT1 [HPRD, Lit-BM-17, SPIKE; PMID 15232106]; MCM10 [HINT, HPRD, IntAct, Lit-BM-17, SPIKE; PMID 11095689, 15232106, 16189514]; MCM2 [HPRD, Lit-BM-17, SPIKE, Wang; PMID 12614612, 15232106, 16189514]; MCM3 [HINT, HPRD, SPIKE, Wang; PMID 12364596, 12614612, 17145710]; MCM4 [HINT, HPRD, SPIKE, Wang; PMID 12364596, 12614612, 17145710]; MCM5 [HPRD, Wang; PMID 12614612]; MCM6 [HPRD, Wang; PMID 12614612]; MCM7 [HPRD, SPIKE, Wang; PMID 12614612, 16189514]; ORC1 [HINT, HPRD, IntAct, Lit-BM-17, SPIKE, Wang; PMID 11323433, 11779870, 11931757, 16549788, 17716973, 22398447, 26496610, 32808929, 33298899, 15232106, 20850016, 16189514]; ORC3 [HINT, HPRD, IntAct, Wang; PMID 10402192, 11323433, 11395502, 16549788, 17716973, 28112645, 32808929, 33298899]; ORC4 [BioGRID, HINT, HPRD, IntAct, Lit-BM-17, SPIKE, Wang; PMID 9353276, 11323433, 16549788, 17716973, 31467278, 32808929, 33298899, 15232106, 11395502, 12004060, 15910003, 20850016, 16189514]; ORC5 [HINT, HPRD, IntAct, Lit-BM-17, SPIKE, Wang; PMID 11323433, 11395502, 16549788, 17716973, 26496610, 28112645, 32808929, 33298899, 9765232, 15232106, 12004060, 20850016, 17145710]; ORC6 [HINT, HPRD, Wang; PMID 11323433, 16549788, 33961781]; RPA2 [HPRD, SPIKE; PMID 12614612, 16189514]; TERF2 [BioGRID, HINT, IntAct, SPIKE; PMID 16799465, 18761675]

Intercellular roles and location: intracellular, transmembrane